RAB5C
Organism: Homo sapiens
Identifier: P51148
Protein name: Ras-related protein Rab-5C

Regulation collected from pathway and interaction resources:
LYST (Lysosomal-trafficking regulator) inhibits RAB5C [SIGNOR; PMID 33725482]
Signalling regulators without a cited paper, each activates RAB5C: NPR2, SCYL2 [Wang]; RABEP1+RABGEF1 [KEGG-MEDICUS]
AR (Androgen receptor) regulates transcription of RAB5C [HTRIdb; PMID 20610535]
hsa-miR-145-3p targets the mRNA of RAB5C [miRTarBase; PMID 32788878]
hsa-miR-509 targets the mRNA of RAB5C [ncRDeathDB; PMID 25368993]
hsa-miR-509-3-5p targets the mRNA of RAB5C [ncRDeathDB; PMID 25368993]
hsa-miR-509-5p targets the mRNA of RAB5C [ncRDeathDB; PMID 25368993]
Binding partners, no direction known: APPL2 [HuRI, IntAct; PMID 25416956, 31515488, 32296183]; RAB5A [HINT, IntAct, SPIKE; PMID 17353931, 26496610, 33961781, 17145710]; RBSN [HINT, Wang; PMID 12493736, 16034420, 25114243]; RIN3 [HINT, HPRD; PMID 11733506, 12972505]; SUN2 [HINT, IntAct, SPIKE; PMID 17353931, 26496610, 33961781]

Intercellular roles and location: intracellular, plasma membrane